gentamicin X2 methyltransferase
Rhea reaction RHEA:77227

Enzyme classification: EC 2.1.1.390, gentamicin X2 methyltransferase
Equation: gentamicin X2 + AH2 + 2 S-adenosyl-L-methionine = geneticin + 5'-deoxyadenosine + L-methionine + A + S-adenosyl-L-homocysteine + 2 H(+)
Left side:
- gentamicin X2 [gentamicin X2 cation (4+)]: CHEBI:195255; formula C19H42N4O10, charge 4; SMILES C[NH2+][C@@H]1[C@@H](O)[C@@H](O[C@@H]2[C@@H](O)[C@H](O[C@H]3O[C@H](CO)[C@@H](O)[C@H](O)[C@H]3[NH3+])[C@@H]([NH3+])C[C@H]2[NH3+])OC[C@]1(C)O
- AH2 [hydrogen donor]: CHEBI:17499; formula H2R, charge 0; SMILES [H]*[H]
- 2 x S-adenosyl-L-methionine [S-adenosyl-L-methionine zwitterion]: CHEBI:59789; formula C15H23N6O5S, charge 1; SMILES C[S+](CC[C@H]([NH3+])C(=O)[O-])C[C@H]1O[C@@H](n2cnc3c(N)ncnc32)[C@H](O)[C@@H]1O
Right side:
- geneticin [geneticin cation(4+)]: CHEBI:195256; formula C20H44N4O10, charge 4; SMILES C[NH2+][C@@H]1[C@@H](O)[C@@H](O[C@@H]2[C@@H](O)[C@H](O[C@H]3O[C@H](C(C)O)[C@@H](O)[C@H](O)[C@H]3[NH3+])[C@@H]([NH3+])C[C@H]2[NH3+])OC[C@]1(C)O
- 5'-deoxyadenosine: CHEBI:17319; formula C10H13N5O3, charge 0; SMILES C[C@H]1O[C@@H](n2cnc3c(N)ncnc32)[C@H](O)[C@@H]1O
- L-methionine [L-methionine zwitterion]: CHEBI:57844; formula C5H11NO2S, charge 0; SMILES CSCC[C@H]([NH3+])C(=O)[O-]
- A [hydrogen acceptor]: CHEBI:13193; formula R, charge 0; SMILES *
- S-adenosyl-L-homocysteine [S-adenosyl-L-homocysteine zwitterion]: CHEBI:57856; formula C14H20N6O5S, charge 0; SMILES Nc1ncnc2c1ncn2[C@@H]1O[C@H](CSCC[C@H]([NH3+])C(=O)[O-])[C@@H](O)[C@H]1O
- 2 x H(+) [hydron]: CHEBI:15378; formula H, charge 1; SMILES [H+]
Reaction SMILES (left to right): C[NH2+][C@@H]1[C@@H](O)[C@@H](O[C@@H]2[C@@H](O)[C@H](O[C@H]3O[C@H](CO)[C@@H](O)[C@H](O)[C@H]3[NH3+])[C@@H]([NH3+])C[C@H]2[NH3+])OC[C@]1(C)O.[H]*[H].C[S+](CC[C@H]([NH3+])C(=O)[O-])C[C@H]1O[C@@H](N2C=NC3=C2N=CN=C3N)[C@H](O)[C@@H]1O.C[S+](CC[C@H]([NH3+])C(=O)[O-])C[C@H]1O[C@@H](N2C=NC3=C2N=CN=C3N)[C@H](O)[C@@H]1O>>C[NH2+][C@@H]1[C@@H](O)[C@@H](O[C@@H]2[C@@H](O)[C@H](O[C@H]3O[C@H](C(C)O)[C@@H](O)[C@H](O)[C@H]3[NH3+])[C@@H]([NH3+])C[C@H]2[NH3+])OC[C@]1(C)O.C[C@H]1O[C@@H](N2C=NC3=C(N)N=CN=C32)[C@H](O)[C@@H]1O.CSCC[C@H]([NH3+])C(=O)[O-].*.NC1=NC=NC2=C1N=CN2[C@@H]1O[C@H](CSCC[C@H]([NH3+])C(=O)[O-])[C@@H](O)[C@H]1O.[H+].[H+]
Status: approved, chemically balanced.
Cross-references: MetaCyc RXN-13235; KEGG R13180
Comment: Multi-step reaction: RHEA:76295 + RHEA:77223 + RHEA:76471

Literature: PMID:29091410, PMID:35644181, PMID:23679096
